Reaction: Pyruvate + ATP <-> Phosphoenolpyruvate + ADP (SABIO-RK) (part 4 of 10)

Mus musculus: pyruvate kinase (EC 2.7.1.40), Pklr (P53657). Source: Glycolytic and gluconeogenic enzyme activities in parenchymal and non-parenchymal cells from mouse liver (PMID 4262895).
  Pyruvate + ATP => Phosphoenolpyruvate + ADP; tissue hepatocyte; rate law Hill Cooperativity; pH 7.5, 30 °C; concentration(ADP) 0.002 M, Hill coefficient(Phosphoenolpyruvate) 2.4, S_half(Phosphoenolpyruvate) 0.00063 M, concentration(Phosphoenolpyruvate) 0 to 0.004 M, Vmax 7.667e-06 M s^-1
  ATP + Pyruvate => ADP + Phosphoenolpyruvate; tissue hepatocyte; activated by Fructose 1,6-bisphosphate; rate law Michaelis-Menten; pH 7.5, 30 °C; concentration(ADP) 0.002 M, concentration(Phosphoenolpyruvate) 0 to 0.004 M, Km(Phosphoenolpyruvate) 4.6e-05 M, concentration(Fructose 1,6-bisphosphate) 0.0005 M, Vmax 7.667e-06 M s^-1
Mustela vison: pyruvate kinase (EC 2.7.1.40). Source: Activities of carbohydrate and amino acid metabolizing enzymes from liver of mink (Mustela vison) and preliminary observations on steady state kinetics of the enzymes (PMID 7584847).
  Phosphoenolpyruvate + ADP => Pyruvate + ATP; tissue liver; cofactor K+, Mg2+; rate law Michaelis-Menten; pH 6.8, 37 °C; concentration(ADP) 0.0018 M, concentration(K+) 0.08 M, concentration(Phosphoenolpyruvate) 0 to 0.0015 M, Km(Phosphoenolpyruvate) 0.000209 ± 1.9e-05 M, concentration(Mg2+) 0.0061 M
  ADP + Phosphoenolpyruvate => ATP + Pyruvate; tissue liver; cofactor Mg2+, K+; rate law Michaelis-Menten; pH 6.8, 37 °C; Km(ADP) 0.00038 ± 1.2e-05 M, concentration(Phosphoenolpyruvate) 0.0015 M, concentration(ADP) 0 to 0.0018 M, concentration(Mg2+) 0.0061 M, concentration(K+) 0.08 M
  Phosphoenolpyruvate + ADP => ATP + Pyruvate; tissue liver; cofactor K+, Mg2+; concentration(ADP) 0.0018 M, concentration(Mg2+) 0 to 0.0061 M, S_half(Mg2+) 0.003 M, concentration(Phosphoenolpyruvate) 0.0015 M, concentration(K+) 0.08 M
  ADP + Phosphoenolpyruvate => ATP + Pyruvate; tissue liver; cofactor Mg2+, K+; concentration(K+) 0 to 0.08 M, concentration(Mg2+) 0.0061 M, concentration(ADP) 0.0018 M, concentration(Phosphoenolpyruvate) 0.0015 M, S_half(K+) 0.04 M
Oryctolagus cuniculus: pyruvate kinase (EC 2.7.1.40).
  ADP + Phosphoenolpyruvate => Pyruvate + ATP; pH 7.4, 25 °C; concentration(Mn2+) 0.004 M, Ki((E)-3-Fluoro-phosphoenolpyruvate) 5.1e-08 ± 2e-09 M, Vmax 0.001667 katal g^-1, Km(Phosphoenolpyruvate) 1.9e-05 M, Ki((Z)-3-Fluoro-phosphoenolpyruvate) 3.3e-08 ± 9e-09 M, concentration(ADP) 0.001 M, concentration(Phosphoenolpyruvate) 0 to 0.002 M, Ki((Z)-3-Bromo-phosphoenolpyruvate) 8.1e-08 ± 1.5e-08 M, Vmax/Km(Phosphoenolpyruvate) 8.833e+04 s^-1 g^-1
  ADP + Phosphoenolpyruvate => ATP + Pyruvate; pH 7.4, 25 °C; Vmax/Km(Phosphoenolpyruvate) 9.5e+04 s^-1 g^-1, concentration(Mg2+) 0.002 M, Ki((Z)-3-Bromo-phosphoenolpyruvate) 1.6e-07 ± 1e-08 M, Ki((E)-3-Fluoro-phosphoenolpyruvate) 4.8e-07 ± 4e-09 M, Km(Phosphoenolpyruvate) 3.5e-05 M, Ki((Z)-3-Fluoro-phosphoenolpyruvate) 5.7e-08 ± 6e-09 M, Vmax 0.003333 katal g^-1, concentration(ADP) 0.001 M, concentration(Phosphoenolpyruvate) 0 to 0.002 M
  Phosphoenolpyruvate + ADP => Pyruvate + ATP; rate law Competitive inhibition; pH 7.5, 25 °C; concentration((E)-3-Cyanophosphoenolpyruvate) 0 to 2.38e-05 M, concentration(Phosphoenolpyruvate) 0.000107 to 0.00107 M, concentration(ADP) 0.0003 M, Ki((E)-3-Cyanophosphoenolpyruvate) 7.6e-07 M, concentration(Mg2+) 0.002 M
  Phosphoenolpyruvate + ADP => Pyruvate + ATP; pH 7.5, 25 °C; concentration(Phosphoenolpyruvate) 7.3e-06 to 0.000145 M, Km(Phosphoenolpyruvate) 0.0001 M, concentration(ADP) 0.001 M, Vmax 0.0004833 katal g^-1, specific enz. activity 2e-06 katal l^-1, Vmax/Km(Phosphoenolpyruvate) 4833 s^-1 g^-1, concentration(Mn2+) 0.003 M
  Phosphoenolpyruvate + ADP => ATP + Pyruvate; rate law Michaelis-Menten; pH 8, 22 °C; concentration(ADP) 0 to 0.003 M, Km(ADP) 0.00029 M, concentration(Phosphoenolpyruvate) 0.001 M
  ADP + Phosphoenolpyruvate => ATP + Pyruvate; rate law Michaelis-Menten; pH 8, 22 °C; Km(ADP) 0.00041 M, concentration(ADP) 0 to 0.004 M, concentration(Phosphoenolpyruvate) 0.001 M
  ATP + Pyruvate => Phosphoenolpyruvate + ADP; rate law Michaelis-Menten; pH 7.4, 30 °C; Vmax 0.004383 mol s^-1 g^-1, concentration(Mg2+) 0.002 M, Km(Phosphoenolpyruvate) 3.75e-05 M, concentration(ADP) 0.000625 M, concentration(unknown compound) 2.767e-07 katal l^-1
  Pyruvate + ATP => ADP + Phosphoenolpyruvate; rate law Michaelis-Menten; pH 7.4, 30 °C; Km(Phosphoenolpyruvate) 4.82e-05 M, Vmax 0.005683 mol s^-1 g^-1, concentration(unknown compound) 2.767e-07 katal l^-1, concentration(ADP) 0.00125 M, concentration(Mg2+) 0.002 M
  ATP + Pyruvate => Phosphoenolpyruvate + ADP; rate law Michaelis-Menten; pH 7.4, 30 °C; concentration(ADP) 0.00312 M, concentration(unknown compound) 2.767e-07 katal l^-1, Km(Phosphoenolpyruvate) 7.81e-05 M, Vmax 0.006083 mol s^-1 g^-1, concentration(Mg2+) 0.002 M
  ATP + Pyruvate => Phosphoenolpyruvate + ADP; rate law Michaelis-Menten; pH 7.4, 30 °C; Km(Phosphoenolpyruvate) 6.31e-05 M, concentration(Mg2+) 0.004 M, concentration(unknown compound) 2.767e-07 katal l^-1, Vmax 0.006517 mol s^-1 g^-1, concentration(ADP) 0.00312 M
  Pyruvate + ATP => Phosphoenolpyruvate + ADP; rate law Michaelis-Menten; pH 7.4, 30 °C; concentration(Phosphoenolpyruvate) 5e-05 M, Km(ADP) 0.000168 M, concentration(unknown compound) 2.767e-07 katal l^-1, concentration(Mg2+) 0.002 M, Vmax 0.002233 mol s^-1 g^-1
  Pyruvate + ATP => ADP + Phosphoenolpyruvate; rate law Michaelis-Menten; pH 7.4, 30 °C; concentration(Phosphoenolpyruvate) 0.00015 M, Km(ADP) 0.000244 M, concentration(unknown compound) 2.767e-07 katal l^-1, Vmax 0.004667 mol s^-1 g^-1, concentration(Mg2+) 0.002 M
  Pyruvate + ATP => ADP + Phosphoenolpyruvate; rate law Michaelis-Menten; pH 7.4, 30 °C; concentration(unknown compound) 2.767e-07 katal l^-1, Vmax 0.007067 mol s^-1 g^-1, concentration(Phosphoenolpyruvate) 0.0005 M, Km(ADP) 0.000363 M, concentration(Mg2+) 0.002 M
  ATP + Pyruvate => ADP + Phosphoenolpyruvate; rate law Michaelis-Menten; pH 7.4, 30 °C; Vmax 0.005083 mol s^-1 g^-1, concentration(unknown compound) 2.767e-07 katal l^-1, Km(ADP) 0.000237 M, concentration(Mg2+) 0.004 M, concentration(Phosphoenolpyruvate) 0.0005 M
  ATP + Pyruvate => ADP + Phosphoenolpyruvate; rate law Michaelis-Menten; pH 7.4, 30 °C; concentration(unknown compound) 2.767e-07 katal l^-1, concentration(Mg2+) 0.004 M, Vmax 0.00585 mol s^-1 g^-1, concentration(Phosphoenolpyruvate) 0.0005 M, Km(ADP) 0.00028 M
  Pyruvate + ATP => Phosphoenolpyruvate + ADP; rate law Michaelis-Menten; pH 7.4, 30 °C; concentration(unknown compound) 5.55e-05 katal l^-1, concentration(Mg2+) 0.002 M, concentration(ATP) 0.00687 M, Vmax 1.05e-05 mol s^-1 g^-1, Km(Pyruvate) 1e-05 M, concentration(Pyruvate) 0.008 to 0.05 M
  ATP + Pyruvate => ADP + Phosphoenolpyruvate; rate law Michaelis-Menten; pH 7.4, 30 °C; concentration(Mg2+) 0.008 M, Km(ATP) 0.00086 M, concentration(Pyruvate) 0.068 M, concentration(unknown compound) 5.55e-05 katal l^-1, concentration(ATP) 0.00016 to 0.001 M, Vmax 3.367e-05 mol s^-1 g^-1
Oryctolagus cuniculus: pyruvate kinase (EC 2.7.1.40), PKM (P11974). Source: Nucleotide specificity of pyruvate kinase and phosphoenolpyruvate carboxykinase (PMID 1009117).
  Phosphoenolpyruvate + ADP => Pyruvate + ATP; tissue muscle; rate law Michaelis-Menten; pH 7.4, 25 °C; concentration(Phosphoenolpyruvate) 0.0005 M, Km(ADP) 0.00028 M, Vmax 0.004717 mol s^-1 g^-1
Oryctolagus cuniculus: pyruvate kinase (EC 2.7.1.40), PKM (P11974). Source: (E)-3-Cyanophosphoenolpyruvate, a new inhibitor of phosphoenolpyruvate-dependent enzymes (PMID 4092027).
  ADP + Phosphoenolpyruvate => Pyruvate + ATP; tissue muscle; inhibited by (E)-3-Cyanophosphoenolpyruvate; cofactor Mn2+; rate law Competitive inhibition; pH 7.5, 25 °C; concentration((E)-3-Cyanophosphoenolpyruvate) 0 to 3.8e-06 M, concentration(ADP) 0.0003 M, concentration(Mn2+) 0.004 M, concentration(Phosphoenolpyruvate) 0.00011 to 0.0011 M, Ki((E)-3-Cyanophosphoenolpyruvate) 8.5e-08 M
  ADP + Phosphoenolpyruvate => ATP + Pyruvate; tissue muscle; cofactor Mg2+; pH 7.5, 25 °C; concentration(Mg2+) 0.004 M, Vmax/Km(Phosphoenolpyruvate) 7333 s^-1 g^-1, specific enz. activity 2e-06 katal l^-1, Km(Phosphoenolpyruvate) 0.000125 M, Vmax 0.0009167 katal g^-1, concentration(Phosphoenolpyruvate) 7.3e-06 to 0.000145 M, concentration(ADP) 0.001 M
Oryctolagus cuniculus: pyruvate kinase (EC 2.7.1.40), PKM (P11974). Source: The inhibition of acetate, pyruvate, and 3-phosphogylcerate kinases by chromium adenosine triphosphate (PMID 4362687).
  ADP + Phosphoenolpyruvate => Pyruvate + ATP; tissue muscle; rate law Sequential Bi Bi with competitive substrate inhibition; pH 7, 25 °C; Ki(ADP) 0.0007 ± 0.0002 M, Kd(Phosphoenolpyruvate) 3e-05 ± 1e-05 M, concentration(ADP) 3.3e-05 to 0.00033 M, Km(ADP) 0.00022 ± 1e-05 M, concentration(Phosphoenolpyruvate) 3.3e-05 to 0.01 M, Vmax 0.003 katal g^-1, Km(Phosphoenolpyruvate) 9e-05 ± 3e-05 M, Kd(ADP) 8e-05 ± 3e-05 M, concentration(unknown compound) 0.00067 mg/ml
  ADP + Phosphoenolpyruvate => Pyruvate + ATP; tissue muscle; inhibited by CrATP; rate law Noncompetitive inhibition; pH 7, 25 °C; Ki(CrATP) 0.0015 M, concentration(unknown compound) 0.00067 mg/ml, concentration(CrATP) 0 to 0.001 M, concentration(Phosphoenolpyruvate) 3.3e-05 M, concentration(ADP) 7e-05 to 0.0002 M
Oryctolagus cuniculus: pyruvate kinase (EC 2.7.1.40), PKM (P11974). Source: Calcium-like action of phenethylbiguanide and related compounds: inhibition of pyruvate kinase (PMID 4505673).
  Pyruvate + ATP => Phosphoenolpyruvate + ADP; tissue muscle; inhibited by Phenethylbiguanide; cofactor Mn2+, K+; rate law Mixed inhibition; pH 7.5, 29 °C; concentration(K+) 0.15 M, concentration(Mn2+) 0.00016 M, Ki(Phenethylbiguanide) 0.008 M
  Phosphoenolpyruvate + ADP => Pyruvate + ATP; tissue muscle; inhibited by Phenethylbiguanide; cofactor Mn2+, K+; rate law Inhibition; pH 7.5, 29 °C; Km(ADP) 0.00028 M, concentration(Mn2+) 0.00016 M, concentration(K+) 0.04 M
  Phosphoenolpyruvate + ADP => Pyruvate + ATP; tissue muscle; cofactor K+, Mn2+; pH 7.5, 29 °C; concentration(K+) 0.04 M, concentration(Mn2+) 0.00016 M, Km(ADP) 0.00016 M
Oryctolagus cuniculus: pyruvate kinase (EC 2.7.1.40), PKM (P11974). Source: Competition of several enzymes for a common substrate: a possible model of cellular events (PMID 5367801).
  ADP + Phosphoenolpyruvate => ATP + Pyruvate; tissue muscle; rate law Michaelis-Menten; pH 7.6, 25 °C; Km(Phosphoenolpyruvate) 3.8e-05 M, concentration(ADP) 5e-05 M
  ADP + Phosphoenolpyruvate => ATP + Pyruvate; tissue muscle; rate law Michaelis-Menten; pH 7.6, 25 °C; concentration(ADP) 0.00015 M, Km(Phosphoenolpyruvate) 5.9e-05 M
  Phosphoenolpyruvate + ADP => ATP + Pyruvate; tissue muscle; rate law Michaelis-Menten; pH 7.6, 25 °C; Km(Phosphoenolpyruvate) 6.6e-05 M, concentration(ADP) 0.00051 M
  Phosphoenolpyruvate + ADP => ATP + Pyruvate; tissue muscle; rate law Michaelis-Menten; pH 7.6, 25 °C; concentration(ADP) 0.00095 M, Km(Phosphoenolpyruvate) 9.2e-05 M
  Phosphoenolpyruvate + ADP => ATP + Pyruvate; tissue muscle; rate law Michaelis-Menten; pH 7.6, 25 °C; Km(ADP) 0.00048 M, concentration(Phosphoenolpyruvate) 8e-06 to 0.00049 M
  ADP + Phosphoenolpyruvate => ATP + Pyruvate; tissue muscle; rate law Michaelis-Menten; pH 7.6, 37 °C; Km(Phosphoenolpyruvate) 5.2e-05 M, Vmax 4.583e-13 mol/s, concentration(unknown compound) 0.00027 mg/ml
Oryctolagus cuniculus: pyruvate kinase (EC 2.7.1.40), PKM (P11974). Source: Stereoselective interactions of phosphoenolpyruvate analogues with phosphoenolpyruvate-utilizing enzymes (PMID 5484464).
  Phosphoenolpyruvate + ADP => ATP + Pyruvate; tissue muscle; inhibited by L-Phospholactate; rate law Competitive inhibition; pH 7.5, 25 °C; Km(Phosphoenolpyruvate) 2.6e-05 ± 3e-06 M, concentration(ADP) 0.001 M, concentration(L-Phospholactate) 0 to 0.00233 M, Ki(L-Phospholactate) 0.000383 ± 5.6e-05 M, concentration(Phosphoenolpyruvate) 6.25e-06 to 4e-05 M, concentration(unknown compound) 0.00054 mg/ml
  ADP + Phosphoenolpyruvate => ATP + Pyruvate; tissue muscle; inhibited by D-Phospholactate; rate law Competitive inhibition; pH 7.5, 25 °C; concentration(Phosphoenolpyruvate) 6.25e-06 to 4e-05 M, Km(Phosphoenolpyruvate) 2.6e-05 ± 3e-06 M, Ki(D-Phospholactate) 2.1e-05 ± 5e-06 M, concentration(D-Phospholactate) 0 to 0.00022 M, concentration(ADP) 0.001 M, concentration(unknown compound) 0.0005 mg/ml
  Phosphoenolpyruvate + ADP => Pyruvate + ATP; tissue muscle; inhibited by 2-Phosphoglycolate; rate law Competitive inhibition; pH 7.5, 25 °C; concentration(ADP) 0.001 M, concentration(2-Phosphoglycolate) 0 to 0.00088 M, concentration(unknown compound) 0.00046 mg/ml, Km(Phosphoenolpyruvate) 2.6e-05 ± 3e-06 M, concentration(Phosphoenolpyruvate) 6.25e-06 to 4e-05 M, Ki(2-Phosphoglycolate) 5.2e-05 ± 8e-06 M
Oryctolagus cuniculus: pyruvate kinase (EC 2.7.1.40), PKM (P11974). Source: Stereospecificity of (E)- and (Z)-phosphoenol-alpha-ketobutyrate with chicken liver phosphoenolpyruvate carboxykinase and related phosphoenolpyruvate-utilizing enzymes (PMID 6277364).
  ADP + Phosphoenolpyruvate => Pyruvate + ATP; tissue muscle; activated by Mn2+; pH 7.4, 25 °C; concentration(Phosphoenolpyruvate) 0 to 0.002 M, concentration(ADP) 0.001 M, Vmax 0.001667 katal g^-1, Vmax/Km(Phosphoenolpyruvate) 8.833e+04 s^-1 g^-1, Km(Phosphoenolpyruvate) 1.9e-05 M, concentration(Mn2+) 0.004 M
  ADP + Phosphoenolpyruvate => Pyruvate + ATP; tissue muscle; activated by Mg2+; pH 7.4, 25 °C; concentration(Mg2+) 0.004 M, Vmax 0.003333 katal g^-1, Vmax/Km(Phosphoenolpyruvate) 9.5e+04 s^-1 g^-1, Km(Phosphoenolpyruvate) 3.5e-05 M, concentration(Phosphoenolpyruvate) 0 to 0.002 M, concentration(ADP) 0.001 M
  ADP + Phosphoenolpyruvate => Pyruvate + ATP; tissue muscle; activated by Mn2+; inhibited by (Z)-Phosphoenol-2-ketobutyrate; rate law Competitive inhibition; pH 7.4, 25 °C; concentration(Mn2+) 0.004 M, concentration(Phosphoenolpyruvate) 5e-05 to 0.0025 M, Ki((Z)-Phosphoenol-2-ketobutyrate) 4.5e-07 ± 4e-08 M, concentration(ADP) 0.001 M
  ADP + Phosphoenolpyruvate => ATP + Pyruvate; tissue muscle; activated by Mn2+; inhibited by (E)-Phosphoenol-2-ketobutyrate; rate law Competitive inhibition; pH 7.4, 25 °C; concentration(ADP) 0.001 M, Ki((E)-Phosphoenol-2-ketobutyrate) 1.5e-05 ± 1e-06 M, concentration(Mn2+) 0.004 M, concentration(Phosphoenolpyruvate) 5e-05 to 0.0025 M
  ADP + Phosphoenolpyruvate => Pyruvate + ATP; tissue muscle; activated by Mg2+; inhibited by (Z)-Phosphoenol-2-ketobutyrate; rate law Competitive inhibition; pH 7.4, 25 °C; concentration(Phosphoenolpyruvate) 5e-05 to 0.0025 M, concentration(Mg2+) 0.005 M, Ki((Z)-Phosphoenol-2-ketobutyrate) 7.1e-06 ± 1.2e-06 M, concentration(ADP) 0.001 M
  ADP + Phosphoenolpyruvate => ATP + Pyruvate; tissue muscle; activated by Mg2+; inhibited by (E)-Phosphoenol-2-ketobutyrate; rate law Competitive inhibition; pH 7.4, 25 °C; concentration(Mg2+) 0.005 M, Ki((E)-Phosphoenol-2-ketobutyrate) 4.95e-05 ± 1e-05 M, concentration(ADP) 0.001 M, concentration(Phosphoenolpyruvate) 5e-05 to 0.0025 M
Oryctolagus cuniculus: pyruvate kinase (EC 2.7.1.40), PKM (P11974). Source: 1-Hydroxycyclopropane carboxylic acid phosphate: a potent inhibitor of enzymes metabolizing phosphoenolpyruvate (PMID 7023482).
  ADP + Phosphoenolpyruvate => Pyruvate + ATP; tissue muscle; inhibited by 1-Hydroxycyclopropane carboxylic acid; rate law Competitive inhibition; pH 7, 25 °C; Ki(1-Hydroxycyclopropane carboxylic acid) 0.002 M
  ADP + Phosphoenolpyruvate => ATP + Pyruvate; tissue muscle; inhibited by L-Phospholactate; rate law Competitive inhibition; pH 7, 25 °C; Ki(L-Phospholactate) 0.072 M
  Phosphoenolpyruvate + ADP => Pyruvate + ATP; tissue muscle; inhibited by 2-Phosphoglycolate; rate law Competitive inhibition; pH 7, 25 °C; Ki(2-Phosphoglycolate) 0.003 M
Plasmodium falciparum: pyruvate kinase (EC 2.7.1.40). Source: Construction and validation of a detailed kinetic model of glycolysis in Plasmodium falciparum (PMID 25693925).
  ADP + Phosphoenolpyruvate => ATP + Pyruvate; rate law Random Bi Bi irreversible Monod-Wyman-Changeux; Kd(ADP) 0.000317 M, Kd(Phosphoenolpyruvate) 0.000406 M, unknown 4, unknown 0.255, Ki(ADP) 0.002 M, Ki(ATP) 0.00182 M, Ki(Pyruvate) 0.105 M, Vmax 0.0127 M s^-1, Ki(Phosphoenolpyruvate) 0.00292 M
Rattus norvegicus: pyruvate kinase (EC 2.7.1.40).
  ADP + Phosphoenolpyruvate => ATP + Pyruvate; rate law Hill Cooperativity; pH 7, 30 °C; concentration(ADP) 0.001 M, S_half(Phosphoenolpyruvate) 8.7e-05 M, Hill coefficient(Phosphoenolpyruvate) 1, Vmax 0.006667 katal g^-1
  ADP + Phosphoenolpyruvate => Pyruvate + ATP; rate law Michaelis-Menten; pH 7.5, 24 °C; concentration(ADP) 0.002 M, Km(Phosphoenolpyruvate) 0.0002 M, concentration(Phosphoenolpyruvate) 0 to 0.0006 M
  Phosphoenolpyruvate + ADP => ATP + Pyruvate; rate law Product inhibition; pH 6.5, 37 °C; Ki(ATP) 0.0033 M, concentration(ADP) 0.00043 M, concentration(ATP) 0 to 0.005 M
Rattus norvegicus: pyruvate kinase (EC 2.7.1.40). Source: Long-term control on renal carbohydrate metabolism--II. Effect of starve-feed cycles on renal tubule glycolysis (PMID 2523273).
  Phosphoenolpyruvate + ADP => Pyruvate + ATP; tissue renal tubule; rate law Michaelis-Menten; pH 7, 25 °C; Km(Phosphoenolpyruvate) 0.000311 ± 1.5e-05 M, Vmax/Km(Phosphoenolpyruvate) 0.001075 ± 5.5e-05 katal M^-1 g^-1, Vmax/Km(Phosphoenolpyruvate) 0.008097 ± 0.0003833 katal M^-1 g^-1, Vmax 2.518e-06 ± 1.215e-07 katal g^-1, concentration(unknown compound) 0.075 mg/ml, concentration(ADP) 0.001 M, concentration(Phosphoenolpyruvate) 2e-05 to 0.003 M
  ADP + Phosphoenolpyruvate => Pyruvate + ATP; tissue renal tubule; rate law Michaelis-Menten; pH 7, 25 °C; Vmax/Km(Phosphoenolpyruvate) 0.01461 ± 0.0008367 katal M^-1 g^-1, concentration(unknown compound) 0.075 mg/ml, concentration(ADP) 0.001 M, Vmax/Km(Phosphoenolpyruvate) 0.004137 ± 0.00029 katal M^-1 g^-1, Vmax 2.25e-06 ± 1.587e-07 katal g^-1, Km(Phosphoenolpyruvate) 0.000154 ± 1e-05 M, concentration(Phosphoenolpyruvate) 2e-05 to 0.003 M
  Phosphoenolpyruvate + ADP => ATP + Pyruvate; tissue renal tubule; rate law Michaelis-Menten; pH 7, 25 °C; concentration(ADP) 0.001 M, Vmax/Km(Phosphoenolpyruvate) 0.0008273 ± 0.000585 katal M^-1 g^-1, Vmax 2.54e-06 ± 1.783e-07 katal g^-1, concentration(Phosphoenolpyruvate) 2e-05 to 0.003 M, Vmax/Km(Phosphoenolpyruvate) 0.0001142 ± 8.667e-05 katal M^-1 g^-1, Km(Phosphoenolpyruvate) 0.000307 ± 2.1e-05 M, concentration(unknown compound) 0.075 mg/ml
  ADP + Phosphoenolpyruvate => ATP + Pyruvate; tissue renal tubule; rate law Michaelis-Menten; pH 7, 25 °C; Km(Phosphoenolpyruvate) 0.000298 ± 2.5e-05 M, concentration(Phosphoenolpyruvate) 2e-05 to 0.003 M, Vmax 2.385e-06 ± 2.07e-07 katal g^-1, Vmax/Km(Phosphoenolpyruvate) 0.0008003 ± 0.000695 katal M^-1 g^-1, concentration(unknown compound) 0.075 mg/ml, Vmax/Km(Phosphoenolpyruvate) 0.0001092 ± 9.5e-05 katal M^-1 g^-1, concentration(ADP) 0.001 M
  Phosphoenolpyruvate + ADP => ATP + Pyruvate; tissue renal tubule; rate law Michaelis-Menten; pH 7, 25 °C; Vmax/Km(Phosphoenolpyruvate) 0.001195 ± 0.0008867 katal M^-1 g^-1, concentration(ADP) 0.001 M, Vmax/Km(Phosphoenolpyruvate) 0.0002468 ± 0.000185 katal M^-1 g^-1, concentration(Phosphoenolpyruvate) 2e-05 to 0.003 M, Km(Phosphoenolpyruvate) 0.000205 ± 1.5e-05 M, Vmax 2.45e-06 ± 1.81e-07 katal g^-1, concentration(unknown compound) 0.075 mg/ml
Rattus norvegicus: pyruvate kinase (EC 2.7.1.40). Source: Competition of several enzymes for a common substrate: a possible model of cellular events (PMID 5367801).
  Phosphoenolpyruvate + ADP => ATP + Pyruvate; tissue kidney; rate law Michaelis-Menten; pH 7.6, 30 °C; Km(Phosphoenolpyruvate) 0.00015 M, Vmax 8.333e-06 mol s^-1 g^-1
  ADP + Phosphoenolpyruvate => Pyruvate + ATP; tissue intestine; rate law Michaelis-Menten; pH 7.6, 30 °C; Km(Phosphoenolpyruvate) 0.00027 M, Vmax 1.433e-05 mol s^-1 g^-1
Rattus norvegicus: pyruvate kinase (EC 2.7.1.40). Source: Permeabilization of animal cells for kinetic studies of intracellular enzymes: In situ behavior of the glycolytic enzymes of erythrocytes (PMID 6450416).
  Phosphoenolpyruvate + ADP => ATP + Pyruvate; pH 7.4, 37 °C; concentration(Phosphoenolpyruvate) 0.005 M, concentration(ADP) 0.002 M, Vmax 5.8e-08 katal g^-1, Km(Phosphoenolpyruvate) 0.0008 M
  ADP + Phosphoenolpyruvate => Pyruvate + ATP; tissue erythrocyte; pH 7.4, 37 °C; concentration(ADP) 0.002 M, Km(Phosphoenolpyruvate) 0.0008 M, concentration(Phosphoenolpyruvate) 0.005 M, Vmax 1e-07 katal g^-1
Rattus norvegicus: pyruvate kinase (EC 2.7.1.40), Pklr (B1WBN9). Source: A comparison of kinetic parameters obtained with three major non-interconvertible isozymes of rat pyruvate kinase (PMID 4352423).
  Phosphoenolpyruvate + ADP => Pyruvate + ATP; tissue renal cortex; inhibited by L-Alanine; rate law Inhibition; pH 6.5, 37 °C; Ki(L-Alanine) 0.00011 M, concentration(L-Alanine) 0 to 0.0048 M, concentration(ADP) 0.00043 M
  ADP + Phosphoenolpyruvate => ATP + Pyruvate; tissue renal cortex; inhibited by L-Phenylalanine; rate law Inhibition; pH 6.5, 37 °C; Ki(L-Phenylalanine) 6e-05 M, concentration(ADP) 0.00043 M, concentration(L-Phenylalanine) 0 to 0.0055 M
  ADP + Phosphoenolpyruvate => Pyruvate + ATP; tissue renal cortex; rate law Product inhibition; pH 6.5, 37 °C; Ki(ATP) 0.0018 M, concentration(ADP) 0.00043 M, concentration(ATP) 0 to 0.005 M
  Phosphoenolpyruvate + ADP => Pyruvate + ATP; tissue renal cortex; activated by Fructose 1,6-bisphosphate; rate law Hill Cooperativity; pH 6.5, 37 °C; concentration(ADP) 5e-05 to 0.0013 M, concentration(Fructose 1,6-bisphosphate) 4.7e-05 M, concentration(Phosphoenolpyruvate) 0.0002 to 0.00165 M, S_half(Phosphoenolpyruvate) 2.7e-05 M, Hill coefficient(Phosphoenolpyruvate) 2 to 3, Activation constant(Fructose 1,6-bisphosphate) 7e-06 M
  ADP + Phosphoenolpyruvate => ATP + Pyruvate; tissue renal cortex; activated by Fructose 1,6-bisphosphate; rate law Michaelis-Menten; pH 6.5, 37 °C; concentration(Phosphoenolpyruvate) 2e-05 to 0.002 M, concentration(Fructose 1,6-bisphosphate) 5e-05 M, concentration(ADP) 0 to 0.0054 M, Km(ADP) 0.00025 M
Rattus norvegicus: pyruvate kinase (EC 2.7.1.40), Pkm (P11980). Source: Nucleotide specificity of pyruvate kinase and phosphoenolpyruvate carboxykinase (PMID 1009117).
  ADP + Phosphoenolpyruvate => Pyruvate + ATP; tissue heart; rate law Michaelis-Menten; pH 7.4, 25 °C; Km(ADP) 0.00031 M, Vmax 2.283e-05 mol s^-1 g^-1, concentration(Phosphoenolpyruvate) 0.0005 M
  Phosphoenolpyruvate + ADP => ATP + Pyruvate; tissue brain; rate law Michaelis-Menten; pH 7.4, 25 °C; Vmax 3.733e-05 mol s^-1 g^-1, concentration(Phosphoenolpyruvate) 0.0005 M, Km(ADP) 0.0009 M
Rattus norvegicus: pyruvate kinase (EC 2.7.1.40), Pkm (P11980). Source: Dominant Negative Role of the Glutamic Acid Residue Conserved in the Pyruvate Kinase M1 Isozyme in the Heterotropic Allosteric Effect Involving Fructose-1,6-bisphosphate (PMID 10734049).
  Phosphoenolpyruvate + ADP => Pyruvate + ATP; rate law Hill Cooperativity; recombinant; pH 7.5, 37 °C; S_half(Phosphoenolpyruvate) 5.8e-05 M, concentration(ADP) 0.002 M, Hill coefficient(Phosphoenolpyruvate) 1.2, concentration(Phosphoenolpyruvate) 5e-06 to 0.002 M, Vmax 0.008833 mol s^-1 g^-1
  Phosphoenolpyruvate + ADP => Pyruvate + ATP; rate law Hill Cooperativity; recombinant; pH 7.5, 37 °C; S_half(Phosphoenolpyruvate) 5.5e-05 M, concentration(Phosphoenolpyruvate) 5e-06 to 0.002 M, Vmax 0.009 mol s^-1 g^-1, concentration(ADP) 0.002 M, Hill coefficient(Phosphoenolpyruvate) 1.2
  ADP + Phosphoenolpyruvate => Pyruvate + ATP; concentration(ADP) 0.002 M, S_half(Phosphoenolpyruvate) 6.6e-05 M, Hill coefficient(Phosphoenolpyruvate) 1.3, Vmax 0.008667 mol s^-1 g^-1, concentration(Phosphoenolpyruvate) 5e-06 to 0.002 M
  ADP + Phosphoenolpyruvate => Pyruvate + ATP; S_half(Phosphoenolpyruvate) 7e-05 M, Vmax 0.009167 mol s^-1 g^-1, concentration(ADP) 0.002 M, Hill coefficient(Phosphoenolpyruvate) 1.2, concentration(Phosphoenolpyruvate) 5e-06 to 0.002 M
  ADP + Phosphoenolpyruvate => ATP + Pyruvate; concentration(ADP) 0.002 M, Hill coefficient(Phosphoenolpyruvate) 1, S_half(Phosphoenolpyruvate) 4.7e-05 M, concentration(Phosphoenolpyruvate) 5e-06 to 0.002 M, Vmax 0.007833 mol s^-1 g^-1
  ADP + Phosphoenolpyruvate => Pyruvate + ATP; S_half(Phosphoenolpyruvate) 0.00039 M, Hill coefficient(Phosphoenolpyruvate) 2.7, Vmax 0.009333 mol s^-1 g^-1, concentration(ADP) 0.002 M, concentration(Phosphoenolpyruvate) 5e-06 to 0.002 M
  Phosphoenolpyruvate + ADP => Pyruvate + ATP; concentration(Phosphoenolpyruvate) 5e-06 to 0.002 M, S_half(Phosphoenolpyruvate) 0.00053 M, concentration(ADP) 0.002 M, Hill coefficient(Phosphoenolpyruvate) 1.9, Vmax 0.009333 mol s^-1 g^-1
  ADP + Phosphoenolpyruvate => Pyruvate + ATP; Vmax 0.009167 mol s^-1 g^-1, concentration(Phosphoenolpyruvate) 5e-06 to 0.002 M, concentration(ADP) 0.002 M, S_half(Phosphoenolpyruvate) 0.00051 M, Hill coefficient(Phosphoenolpyruvate) 2.5
  ADP + Phosphoenolpyruvate => Pyruvate + ATP; concentration(Phosphoenolpyruvate) 5e-06 to 0.002 M, Hill coefficient(Phosphoenolpyruvate) 2.1, concentration(ADP) 0.002 M, Vmax 0.008667 mol s^-1 g^-1, S_half(Phosphoenolpyruvate) 0.00037 M
  ADP + Phosphoenolpyruvate => Pyruvate + ATP; Hill coefficient(Phosphoenolpyruvate) 1, concentration(ADP) 0.002 M, concentration(Phosphoenolpyruvate) 5e-06 to 0.002 M, Vmax 0.008167 mol s^-1 g^-1, S_half(Phosphoenolpyruvate) 5.3e-05 M
  Phosphoenolpyruvate + ADP => ATP + Pyruvate; concentration(ADP) 0.002 M, Vmax 0.008833 mol s^-1 g^-1, concentration(Phosphoenolpyruvate) 5e-06 to 0.002 M, S_half(Phosphoenolpyruvate) 5.4e-05 M, Hill coefficient(Phosphoenolpyruvate) 1.1
  ADP + Phosphoenolpyruvate => ATP + Pyruvate; Vmax 0.0085 mol s^-1 g^-1, concentration(ADP) 0.002 M, Hill coefficient(Phosphoenolpyruvate) 1, S_half(Phosphoenolpyruvate) 5.1e-05 M, concentration(Phosphoenolpyruvate) 5e-06 to 0.002 M
  Phosphoenolpyruvate + ADP => ATP + Pyruvate; Vmax 0.009833 mol s^-1 g^-1, S_half(Phosphoenolpyruvate) 0.00022 M, Hill coefficient(Phosphoenolpyruvate) 2, concentration(Phosphoenolpyruvate) 5e-06 to 0.002 M, concentration(ADP) 0.002 M
  ADP + Phosphoenolpyruvate => Pyruvate + ATP; concentration(ADP) 0.002 M, concentration(Phosphoenolpyruvate) 5e-06 to 0.002 M, S_half(Phosphoenolpyruvate) 8.4e-05 M, Hill coefficient(Phosphoenolpyruvate) 1.3, Vmax 0.009 mol s^-1 g^-1
  Phosphoenolpyruvate + ADP => Pyruvate + ATP; concentration(Phosphoenolpyruvate) 5e-06 to 0.002 M, concentration(ADP) 0.002 M, Hill coefficient(Phosphoenolpyruvate) 1.3, S_half(Phosphoenolpyruvate) 7.7e-05 M, Vmax 0.0095 mol s^-1 g^-1
  ADP + Phosphoenolpyruvate => ATP + Pyruvate; Hill coefficient(Phosphoenolpyruvate) 2.7, concentration(ADP) 0.002 M, S_half(Phosphoenolpyruvate) 0.00028 M, Vmax 0.008333 mol s^-1 g^-1, concentration(Phosphoenolpyruvate) 5e-06 to 0.002 M
  ADP + Phosphoenolpyruvate => ATP + Pyruvate; rate law Michaelis-Menten; recombinant; pH 7.5, 37 °C; concentration(ADP) 3.13e-05 to 0.002 M, Vmax 0.011 mol s^-1 g^-1, concentration(Phosphoenolpyruvate) 0.002 M, Km(ADP) 5.6e-07 M
  ADP + Phosphoenolpyruvate => Pyruvate + ATP; Vmax 0.01133 mol s^-1 g^-1, Km(ADP) 7e-07 M, concentration(ADP) 3.13e-05 to 0.002 M, concentration(Phosphoenolpyruvate) 0.002 M
  ADP + Phosphoenolpyruvate => Pyruvate + ATP; concentration(Phosphoenolpyruvate) 0.002 M, concentration(ADP) 3.13e-05 to 0.002 M, Vmax 0.0115 mol s^-1 g^-1, Km(ADP) 6.2e-07 M
  Phosphoenolpyruvate + ADP => ATP + Pyruvate; concentration(Phosphoenolpyruvate) 0.002 M, Vmax 0.01117 mol s^-1 g^-1, concentration(ADP) 3.13e-05 to 0.002 M, Km(ADP) 6.6e-07 M
  ADP + Phosphoenolpyruvate => Pyruvate + ATP; Km(ADP) 5e-07 M, concentration(ADP) 3.13e-05 to 0.002 M, concentration(Phosphoenolpyruvate) 0.002 M, Vmax 0.01083 mol s^-1 g^-1
  ADP + Phosphoenolpyruvate => Pyruvate + ATP; concentration(ADP) 3.13e-05 to 0.002 M, concentration(Phosphoenolpyruvate) 0.002 M, Km(ADP) 5.2e-07 M, Vmax 0.01 mol s^-1 g^-1
  Phosphoenolpyruvate + ADP => Pyruvate + ATP; concentration(ADP) 3.13e-05 to 0.002 M, concentration(Phosphoenolpyruvate) 0.002 M, Km(ADP) 5.7e-07 M, Vmax 0.01117 mol s^-1 g^-1
  Phosphoenolpyruvate + ADP => Pyruvate + ATP; concentration(ADP) 3.13e-05 to 0.002 M, Km(ADP) 4.5e-07 M, concentration(Phosphoenolpyruvate) 0.002 M, Vmax 0.01 mol s^-1 g^-1
Rattus norvegicus: pyruvate kinase (EC 2.7.1.40), Pkm (P11980). Source: Purification and properties of rat brain pyruvate kinase (PMID 3970531).
  ADP + Phosphoenolpyruvate => ATP + Pyruvate; tissue brain; rate law Hyperbolic; pH 7.4, 25 °C; concentration(ADP) 0 to 0.0025 M, Km(Phosphoenolpyruvate) 0.00018 M, Vmax 7.667e-10 mol/s, concentration(Phosphoenolpyruvate) 0 to 0.0025 M, Km(ADP) 0.00042 M, concentration(unknown compound) 0.00016 mg/ml, specific enz. activity 0.009884 katal g^-1
  ADP + Phosphoenolpyruvate => Pyruvate + ATP; tissue brain; rate law Competitive product inhibition; pH 7.4, 25 °C; Km(ADP) 0.00042 to 0.00083 M, specific enz. activity 0.009884 katal g^-1, Vmax 7.667e-10 mol/s, concentration(ADP) 0 to 0.0025 M, IC50(ATP) 0.006 M, concentration(Phosphoenolpyruvate) 0.00125 M, concentration(ATP) 0 to 0.01 M, concentration(unknown compound) 0.00016 mg/ml
  ADP + Phosphoenolpyruvate => Pyruvate + ATP; tissue brain; inhibited by L-Phenylalanine; rate law Competitive inhibition; pH 7.4, 25 °C; concentration(Phosphoenolpyruvate) 0 to 0.00125 M, concentration(L-Alanine) 0 to 0.01 M, concentration(ADP) 0.0025 M, Vmax 7.667e-10 mol/s, concentration(unknown compound) 0.00016 mg/ml, Km(Phosphoenolpyruvate) 0.00018 to 0.0025 M, concentration(L-Phenylalanine) 0 to 0.002 M, specific enz. activity 0.009884 katal g^-1, Ki(L-Phenylalanine) 0.00011 M, concentration(beta-D-Fructose 1,6-bisphosphate) 0 to 0.002 M
  Phosphoenolpyruvate + ADP => ATP + Pyruvate; tissue brain; rate law Competitive product inhibition; pH 7.4, 25 °C; concentration(unknown compound) 0.00016 mg/ml, concentration(ATP) 0 to 0.01 M, IC50(ATP) 0.0044 M, Km(ADP) 0.00042 to 0.00083 M, specific enz. activity 0.009884 katal g^-1, concentration(Phosphoenolpyruvate) 0.000125 M, concentration(ADP) 0 to 0.0025 M
  ADP + Phosphoenolpyruvate => ATP + Pyruvate; tissue brain; inhibited by Ca2+; concentration(Phosphoenolpyruvate) 0.000125 to 0.00125 M, concentration(Enzyme) 0.00016 mg/ml, concentration(Ca2+) 0 to 0.007 M, IC50(Ca2+) 0.0023 M, Vmax 7.667e-10 mol/s, concentration(ADP) 0.0025 M, specific enz. activity 0.009884 katal g^-1
Rattus norvegicus: pyruvate kinase (EC 2.7.1.40), Pkm (P11980). Source: A comparison of kinetic parameters obtained with three major non-interconvertible isozymes of rat pyruvate kinase (PMID 4352423).
  ADP + Phosphoenolpyruvate => ATP + Pyruvate; tissue muscle; inhibited by L-Phenylalanine; rate law Inhibition; pH 6.5, 37 °C; Ki(L-Phenylalanine) 0.001 M, concentration(ADP) 0.00043 M, concentration(L-Phenylalanine) 0 to 0.0055 M
  Phosphoenolpyruvate + ADP => ATP + Pyruvate; tissue muscle; activated by Fructose 1,6-bisphosphate; rate law Hill Cooperativity; pH 6.5, 37 °C; concentration(ADP) 5e-05 to 0.0013 M, Hill coefficient(Phosphoenolpyruvate) 3 to 4, Activation constant(Fructose 1,6-bisphosphate) 7e-06 M, S_half(Phosphoenolpyruvate) 2.7e-05 M, concentration(Phosphoenolpyruvate) 0.0002 to 0.00165 M, concentration(Fructose 1,6-bisphosphate) 5e-05 M
  ADP + Phosphoenolpyruvate => ATP + Pyruvate; tissue muscle; activated by Fructose 1,6-bisphosphate; rate law Michaelis-Menten; pH 6.5, 37 °C; concentration(Phosphoenolpyruvate) 2e-05 to 0.0012 M, concentration(ADP) 0 to 0.0054 M, Km(ADP) 0.00025 M, concentration(Fructose 1,6-bisphosphate) 5e-05 M
Rattus norvegicus: pyruvate kinase (EC 2.7.1.40), Pkm (P11980). Source: Comparison of the properties of two forms of pyruvate kinase in rat liver and determination of their separate activities during development (PMID 4631223).
  ADP + Phosphoenolpyruvate => Pyruvate + ATP; tissue liver; rate law Hill Cooperativity; pH 7, 30 °C; Hill coefficient(Phosphoenolpyruvate) 1.6, concentration(ADP) 0.001 M, S_half(Phosphoenolpyruvate) 0.0044 M, specific enz. activity 8.5e-06 katal g^-1
  Phosphoenolpyruvate + ADP => Pyruvate + ATP; tissue liver; rate law Hill Cooperativity; pH 7, 30 °C; Hill coefficient(Phosphoenolpyruvate) 1, S_half(Phosphoenolpyruvate) 0.00013 M, concentration(ADP) 0.001 M, specific enz. activity 5e-06 to 5.5e-06 katal g^-1
  Phosphoenolpyruvate + ADP => ATP + Pyruvate; tissue liver; activated by Fructose 1,6-bisphosphate; rate law Michaelis-Menten; pH 7, 30 °C; concentration(ADP) 0.001 M, concentration(Fructose 1,6-bisphosphate) 0.0005 M, specific enz. activity 5e-06 to 5.5e-06 katal g^-1, Km(Phosphoenolpyruvate) 0.00013 M
  Phosphoenolpyruvate + ADP => ATP + Pyruvate; tissue liver; rate law Michaelis-Menten; pH 7, 30 °C; Km(ADP) 0.0011 M, concentration(Phosphoenolpyruvate) 0.001 M, specific enz. activity 5e-06 to 5.5e-06 katal g^-1
  ADP + Phosphoenolpyruvate => ATP + Pyruvate; tissue liver; IC50(ATP) 0.001 M, concentration(ADP) 0.001 M, concentration(Phosphoenolpyruvate) 0.001 M
  Phosphoenolpyruvate + ADP => Pyruvate + ATP; tissue liver; inhibited by Cu2+; IC50(Cu2+) 0.001 M, concentration(Phosphoenolpyruvate) 0.001 M, concentration(ADP) 0.001 M
  Phosphoenolpyruvate + ADP => Pyruvate + ATP; tissue liver; inhibited by Cu2+; concentration(ADP) 0.001 M, concentration(Phosphoenolpyruvate) 0.001 M, IC50(Cu2+) 0.001 M
  Phosphoenolpyruvate + ADP => Pyruvate + ATP; tissue liver; rate law Hill Cooperativity; pH 7, 30 °C; Hill coefficient(Phosphoenolpyruvate) 1, specific enz. activity 5e-06 to 5.5e-06 katal g^-1, concentration(ADP) 0.001 M, S_half(Phosphoenolpyruvate) 0.00011 to 0.0008 M
  Phosphoenolpyruvate + ADP => Pyruvate + ATP; tissue liver; activated by Fructose 1,6-bisphosphate; rate law Michaelis-Menten; pH 7, 30 °C; Km(Phosphoenolpyruvate) 0.00013 to 0.0008 M, concentration(ADP) 0.001 M, specific enz. activity 5e-06 to 5.5e-06 katal g^-1, concentration(Fructose 1,6-bisphosphate) 0.0005 M
  Phosphoenolpyruvate + ADP => Pyruvate + ATP; tissue skeletal muscle; activated by Fructose 1,6-bisphosphate; rate law Michaelis-Menten; pH 7, 30 °C; concentration(Fructose 1,6-bisphosphate) 0.0005 M, specific enz. activity 5e-06 to 5.5e-06 katal g^-1, Km(Phosphoenolpyruvate) 8.7e-05 M, concentration(ADP) 0.001 M
  Phosphoenolpyruvate + ADP => ATP + Pyruvate; tissue liver; rate law Michaelis-Menten; pH 7, 30 °C; Km(ADP) 0.00063 to 0.00091 M, specific enz. activity 5e-06 to 5.5e-06 katal g^-1, concentration(Phosphoenolpyruvate) 0.001 M
  Phosphoenolpyruvate + ADP => Pyruvate + ATP; tissue skeletal muscle; rate law Michaelis-Menten; pH 7, 30 °C; Km(ADP) 0.00074 M, Vmax 0.006667 katal g^-1, concentration(Phosphoenolpyruvate) 0.001 M
  ADP + Phosphoenolpyruvate => Pyruvate + ATP; tissue skeletal muscle; inhibited by Cu2+; concentration(Phosphoenolpyruvate) 0.001 M, concentration(ADP) 0.001 M, IC50(Cu2+) 0.01 M
  ADP + Phosphoenolpyruvate => Pyruvate + ATP; tissue skeletal muscle; IC50(ATP) 0.02 M, concentration(ADP) 0.001 M, concentration(Phosphoenolpyruvate) 0.001 M